Regulon: FnrN regulon
Organism: Gluconobacter oxydans 621H
Source: RegPrecise 3
Regulator type: Transcription factor
Regulation mode: activator (repressor)
Size: 2 genes in 2 operons
Method: comparative genomics reconstruction; positions are relative to the first gene's start codon
Biological process: Oxidative stress response; Nitrogen fixation
Effector: Oxygen
Regulator family: CRP
Regulator locus tag: GOX0974
Regulog: FnrN - Rhodospirillales

Regulated operons:
- fnrN. Site: ACGTTGACCTGAATCAAGTC at -90 (score 5.4). Genes: fnrN (GOX0974): Nitrogen fixation and oxygen response transcriptional regulator FnrN, Crp family.
- ompW. Site: GACTTGATTCAGGTCAACGT at -75 (score 5.4). Genes: ompW (GOX0973): Outer membrane protein W precursor.
